mybpc3 (ZFIN:ZDB-GENE-070112-2362)
Organism: Danio rerio
Type: Gene Ontology causal activity model

Annotated activities:
- mybpc3 acts causally upstream of or within cardiac atrium formation [PMID 24047589]
- mybpc3 acts causally upstream of or within ventricular cardiac muscle tissue morphogenesis [PMID 25281569]
- mybpc3 acts causally upstream of or within cardiac ventricle formation [PMID 24047589]
- mybpc3 acts causally upstream of or within regulation of heart rate [PMID 25281569]